Organism: Salinispora arenicola (strain CNS-205)

Sub-pathway: CoA from (R)-pantothenate
Step 1 of 5: Type III pantothenate kinase, gene coaX (Sare_4713), UniProt A8M8E8, EC 2.7.1.33
  (R)-pantothenate + ATP = (R)-4'-phosphopantothenate + ADP + H(+) [RHEA:16373]
  Cofactors: NH4(+), K(+)
  Location: Cytoplasm
  Evidence for the pathway: by sequence model

Pathway: coenzyme A biosynthesis (cofactor biosynthesis) in Salinispora arenicola (strain CNS-205).
